# protein SSX
KEGG ortholog K15624
Symbol: SSX

[Pathways]
* Transcriptional misregulation in cancer (map05202)

[Diseases]
* Synovial sarcoma (H00050)
* Spermatogenic failure (H01282)

[Genes in model organisms]
* Homo sapiens (human): SSX3, SSX7, SSX4B, SSX1, SSX2, SSX5, SSX4, SSX2B
* Mus musculus (house mouse): Ssxb5
* Rattus norvegicus (rat): Ssx1

[References]
* Crew AJ et al. Fusion of SYT to two genes, SSX1 and SSX2, encoding proteins with homology to the Kruppel-associated box in human synovial sarcoma. EMBO J 14:2333-40 (1995) PMID:7539744
* Yano M et al. SYT-SSX fusion genes in synovial sarcoma of the thorax. Lung Cancer 44:391-7 (2004) PMID:15140553
* Haldar M et al. Synovial sarcoma: from genetics to genetic-based animal modeling. Clin Orthop Relat Res 466:2156-67 (2008) PMID:18563504
